SynGO synapse annotation of Hnrnpa3
Organism: Rattus norvegicus
Type: Gene Ontology causal activity model
Rationale: PSDs were isolated from whole brains of "rats or mice" and analysed by mass spectrometry.. Experimental description: not specified
Gene products: Hnrnpa3

Annotated activities:
1. activity of Hnrnpa3 [PMID 15169875]
   occurs in: postsynaptic density (part of brain) [PMID 15169875]